COL4A3 (Homo sapiens): relations recorded in Comparative Toxicogenomics Database
Gene-to-gene relations here were derived automatically, often by joining two papers through a shared chemical. They need not mean that one gene acts on the other.

COL4A3 has its expression controlled by NOG [PMID 27188386]; TNF.
COL4A3 is affected by 17beta-estradiol [PMID 31614463]; 2,3,7,8-tetrachlorodibenzodioxine [PMID 21296121, 33387578, 33956508]; 4,4'-sulfonyldiphenol [PMID 30616060]; Aflatoxin B2 alpha [PMID 30157460]; CGP 52608 [PMID 28238834]; Copper [PMID 30911355]; Delta(9)-tetrahydrocannabinol [PMID 15454482]; Mercury [PMID 16823088]; N(alpha)-methyl-L-tryptophan [PMID 31054353]; Selenium [PMID 19244175]; Vitamin E [PMID 19244175]; afimoxifene [PMID 23373633]; benzo[a]pyrene [PMID 27901495, 30157460]; benzo[a]pyrene diol epoxide I [PMID 20018196]; benzo[e]pyrene [PMID 30157460]; butanal [PMID 26079696]; cannabinoid [PMID 31250491]; chelator [PMID 30911355]; cisplatin [PMID 27392435]; cyclosporin A [PMID 34681664]; diazinon [PMID 22964155]; dorsomorphin [PMID 27188386]; doxorubicin [PMID 37062353]; fonofos [PMID 22847954]; methapyrilene [PMID 30157460].
COL4A3 is affected by methotrexate [PMID 24449571]; nickel atom [PMID 25583101]; paraquat [PMID 32680482, 34681664]; parathion [PMID 22847954]; pentanal [PMID 26079696]; silicon dioxide [PMID 25895662]; terbufos [PMID 22847954]; trichostatin A [PMID 24935251]; triclosan [PMID 34681664]; valproic acid [PMID 24935251, 26272509, 27188386, 29154799]; vandetanib [PMID 16052530]; vorinostat [PMID 20060208, 26272509, 27188386]; zoledronic acid [PMID 24714768].
COL4A3 is in a complex with RORA.